Caption: Overview of crude oil gasification metabolic pathways
Paper: Progress of Crude Oil Gasification Technology Assisted by Microorganisms in Reservoirs. Shumin Ni, et al. Microorganisms. 2024 Apr;12(4). PMC11051786, F4
Pathway figure: Progress of Crude Oil Gasification Technology Assisted by Microorganisms in Reservoirs
